Updated model showing the role of AMPK-HDAC5 in HIF-1 activation as a response to hypoxia
AMPK-HDAC5 pathway facilitates nuclear accumulation of HIF-1α and functional activation of HIF-1 by deacetylating Hsp70 in the cytosol. Shuyang Chen, et al. Cell Cycle. 2015 Aug 3;14(15):2520-2536. PMC4614078, F9

Updated model showing the role of AMPK-HDAC5 in HIF-1 activation as a response to hypoxia. Hypoxia-induced decrease of ATP level is couple to an increase of AMP levels, which activates AMPK. HDAC5 is phosphorylated by AMPK and exported to cytosol, where it deacetylate Hsp70, facilitates the transfer of Hsp70 associated HIF-1α to Hsp90 complex to complete the maturation process. Therefore, lack of cytosolic HDAC5 causes hyperacetylation of Hsp70, thereby deregulating Hsp70-HIF-1α interaction, leading to an increase of pre-mature HIF-1α in the cytosol and an inhibition of nuclear accumulation of HIF-1α.

Possible Homo sapiens genes, matched automatically to the figure's text: HDAC5, KLHL27, VHL
